Regulon: DeoR regulon
Species: Shewanella sediminis HAW-EB3
Database: RegPrecise 3
Biological process: Nucleoside utilization
Regulator family: CRP
Regulator locus tag: Ssed_3273
Regulog: DeoR - Shewanellaceae
Regulator type: Transcription factor
Regulation mode: activator
Size: 2 genes in 1 operons
Method: comparative genomics reconstruction; positions are relative to the first gene's start codon

Regulated operons:
Operon deoD-deoT
  Site: TGCGGACTTTTGTCCTAA at -93 (score 5.8)
  deoD (Ssed_3271): Purine nucleoside phosphorylase (EC 2.4.2.1)
  deoT (Ssed_3272): Predicted purine nucleoside transporter, MFS superfamily
